# NAD-reducing hydrogenase small subunit
KEGG ortholog K18007
Symbol: hoxY
EC: 1.12.1.2

[Functional classification]
  KEGG Orthology (KO) > Not Included in Pathway or Brite > Unclassified: metabolism > Enzymes with EC numbers
  Enzymes > 1. Oxidoreductases > 1.12  Acting on hydrogen as donor > 1.12.1  With NAD+ or NADP+ as acceptor > 1.12.1.2  hydrogen dehydrogenase

[Genes in model organisms]
  Synechocystis sp. PCC 6803: hoxY

[Cross-references]
  GO: 0047985

[References]
  Schneider K and Schlegel HG. Purification and properties of soluble hydrogenase from Alcaligenes eutrophus H 16. Biochim Biophys Acta 452:66-80 (1976) PMID:186126
  Schwartz E et al. Complete nucleotide sequence of pHG1: a Ralstonia eutropha H16 megaplasmid encoding key enzymes of H(2)-based ithoautotrophy and anaerobiosis. J Mol Biol 332:369-83 (2003) doi:10.1016/S0022-2836(03)00894-5
  Tran-Betcke A et al. Cloning and nucleotide sequences of the genes for the subunits of NAD-reducing hydrogenase of Alcaligenes eutrophus H16. J Bacteriol 172:2920-9 (1990) PMID:2188945
